Increased, Free serum thyroxine (T4) leads to Increased, Hepatic thyroid hormone uptake/transport
Key event relationship 2247, AOP-Wiki
Upstream event: Increased, Free serum thyroxine (T4)
Downstream event: Increased, Hepatic thyroid hormone uptake/transport

Taxa (evidence): African clawed frog

Part of:
- Competitive binding to thyroid hormone carrier protein transthyretin (TTR) leading to altered amphibian metamorphosis (AOP 366)
- Competitive binding to thyroid hormone carrier protein thyroid binding globulin (TBG) leading to altered amphibian metamorphosis (AOP 367)